Reaction: (2R)-2-O-(alpha-D-glucopyranosyl)-3-phospho-glycerate + a ribonucleoside 5'-diphosphate = (2R)-3-phosphoglycerate + an NDP-alpha-D-glucose
Not balanced or not checked.

The same reaction in each source database:
- Rhea: an NDP-alpha-D-glucose + (2R)-3-phosphoglycerate = (2R)-2-O-(alpha-D-glucopyranosyl)-3-phospho-glycerate + a ribonucleoside 5'-diphosphate + H(+)

Names: glucosyl-3-phosphoglycerate synthase
EC numbers: 2.4.1.266 (glucosyl-3-phosphoglycerate synthase)
Source identifiers: Rhea 47244
MetaNetX MNXR169021
